Lexibulin (USAN)
KEGG drug D10073

[Properties]
- Formula: C24H30N6O2
- Exact mass: 434.2430
- Mol weight: 434.53

[Efficacy]
- Antineoplastic, Tubulin polymerization inhibitor

[Classification]
- Target-based classification of drugs > Not elsewhere classified > Cellular process > Cytoskeleton > TUBB

[Cross-references]
- CAS: 917111-44-5
- PubChem: 135626793
- PDB-CCD: LXL[PDBj]
- LigandBox: D10073
